phenylacetate degradation I (aerobic) (MetaCyc pathway)

11 reactions in ModelSEED biochemistry, ordered through shared intermediates.

1. ATP + CoA + PACT => PPi + AMP + H+ + Phenylacetyl-CoA
  Phenylacetate:CoA ligase, rxn01842; EC 6.2.1.30; dG'0 -18.4 +/- 0.6 kcal/mol (eQuilibrator)
2. NADPH + O2 + H+ + Phenylacetyl-CoA => H2O + NADP + 2-(1,2-Epoxy-1,2-dihydrophenyl)acetyl-CoA
  phenylacetyl-CoA:oxygen oxidoreductase (1,2-epoxidizing), rxn16679; EC 1.14.13.149
3. H2O + NADP + 3-Oxo-5,6-dehydrosuberyl-CoA semialdehyde => NADPH + 2 H+ + 3-Oxo-5,6-dehydrosuberyl-CoA
  3-oxo-5,6-dehydrosuberyl-CoA semialdehyde:NADP+ oxidoreductase, rxn16661; EC 1.17.1.7, 1.2.1.91; dG'0 -10.1 +/- 0.4 kcal/mol (eQuilibrator)
4. CoA + 3-Oxo-5,6-dehydrosuberyl-CoA <=> Acetyl-CoA + 5-Carboxy-2-pentenoyl-CoA
  R09839, rxn16680; EC 2.3.1.16; dG'0 -7.4 +/- 0.4 kcal/mol (eQuilibrator)
5. Acetyl-CoA + Succinyl-CoA <=> CoA + 3-Oxoadipyl-CoA
  Succinyl-CoA:acetyl-CoA C-acyltransferase, rxn00598; EC 2.3.1.-, 2.3.1.16, 2.3.1.174; dG'0 7.6 +/- 0.7 kcal/mol (eQuilibrator)
6. NAD + (3S)-3-Hydroxyadipyl-CoA <=> NADH + H+ + 3-Oxoadipyl-CoA
  (S)-3-hydroxyacyl-CoA:NAD+ oxidoreductase, rxn04750; EC 1.1.1.157, 1.1.1.35; dG'0 6.4 +/- 0.3 kcal/mol (eQuilibrator)
7. 3-Oxo-5,6-dehydrosuberyl-CoA semialdehyde => H2O + 2-Oxepin-2(3H)-ylideneacetyl-CoA
  2-oxepin-2(3H)-ylideneacetyl-CoA hydrolyase, rxn16677; EC 3.3.2.12, 3.7.1.16
8. 2-Oxepin-2(3H)-ylideneacetyl-CoA => 2-(1,2-Epoxy-1,2-dihydrophenyl)acetyl-CoA
  2-(1,2-epoxy-1,2-dihydrophenyl)acetyl-CoA isomerase, rxn16678; EC 5.3.3.18
9. H2O + trans-2,3-dehydroadipyl-coA <=> (3S)-3-Hydroxyadipyl-CoA
  RXN-2425.c, rxn23789; dG'0 -0.6 +/- 0.4 kcal/mol (eQuilibrator)
10. ATP + CoA + Phenylacetic acid <=> PPi + AMP + Phenylacetyl-CoA
  Phenylacetate:CoA ligase, rxn39345; EC 6.2.1.30; dG'0 -3.5 +/- 0.6 kcal/mol (eQuilibrator)
11. Acetyl-CoA + trans-2,3-dehydroadipyl-coA <=> CoA + 3-Oxo-5,6-dehydrosuberyl-CoA
  unnamed reaction, rxn42291; EC 2.3.1.223; dG'0 7.4 +/- 0.4 kcal/mol (eQuilibrator)

Classes: Phenylacetate Degradation; Phenolic Compound Degradation; Amine and Polyamine Degradation; Aromatic Compound Degradation; Degradation/Utilization/Assimilation

Contained in: superpathway of phenylethylamine degradation